Pathway figure: Enhancement of antitumor activity of docetaxel by celecoxib in lung tumors
Paper: Enhancement of antitumor activity of docetaxel by celecoxib in lung tumors. Madhu Sudhan Shaik, et al. Int J Cancer. ;118(2):396-404. PMC2907249, F8
Text mining of the figure suggests these Homo sapiens genes: PPARA, PPARD, PPARG, PLA2G4A, KAT5, PTGS2, COA8, VEGFA, VEGFB, VEGFC, VEGFD, PGF

Caption: This is a hypothetical model describing the possible mechanism(s) involved in the in vivo antitumor effect of the combination of celecoxib with docetaxel The combination of celecoxib with docetaxel significantly decreases the intratumor PGE2 levels (by inhibition of COX-2 enzyme activity of tumor stromal cells and possibly via reduced expression of mPGE synthase), which is associated with a concomitant increase in the intratumor levels of 15-d PGJ2. The inhibition of intratumor PGE2 levels may contribute to the reduction in the tumor growth by inhibition of angiogenesis (supported by the reduced VEGF expression in tumor tissues obtained from the celecoxib with docetaxel-treated-mice as observed in our study and as reported elsewhere) and induction of stromal cell apoptosis. The combination treatment has an inhibitory effect on cPLA2 expression, which may inhibit the release of arachidonic acid from membrane lipids and also contribute to the apoptosis as observed by Yu et al. The combination of celecoxib with docetaxel treatment resulted in an increase in the intratumor expression of PPAR-γ and p53 protein. As hypothesized of Badawi et al. that inhibition of PGE2synthesis and activation of PPAR-γ may switch the cells back to PGD2 and PGJ series dominated state, which may contribute to the inhibition of tumor growth. The upregulation of p53 is one of the important modes of apoptosis induction by taxanes and in combination with other cytotoxic drugs., Recent evidence suggests that COX-2 and p53 exhibit physiologically relevant interactions in A549 cells, where it has been shown that endogenous p53 co-precipitating with endogenous COX-2 using COX-2 specific antibodies. It has also been shown that a COX-2 selective inhibitor potentiates p53-induced apoptosis. It has been hypothesized that overexpression of COX-2 in various tumors negatively affect p53 function that harbor wild-type p53 and further the antitumor activity of COX-2 inhibitors may be attributed to the inhibition of COX-2 activity, thereby protecting wild-type p53 from negative effects of COX-2 resulting in tumor growth inhibition. The direct effect of the combination of celecoxib with docetaxel is indicated by bold arrow. The arachidonic acid pathway of prostaglandin biosynthesis is indicated by open arrow.
